A mathematical model

Compartments: external compartment (size 1); cell (size 1)

Species
- C [external compartment]: initial 0

Reactions
1. R3 dummy: (nothing) => C [external compartment]

Rules and equations
- vR3 = R3

Parameters
ub_R1 = 1 item second^-1

This is Top level model (SBML model, repository matthiaskoenig/sbmlutils).



Wholecell Toy Model
Description
This is a toy model for coupling models with different modeling frameworks via comp.
This file has been produced by Matthias Koenig.
Copyright © 2016 Wholecell Consortium.
Redistribution and use of any part of this model, with or without modification, are permitted provided that the following conditions are met:
Redistributions of this SBML file must retain the above copyright notice, this list of conditions and the following disclaimer.
Redistributions in a different form must reproduce the above copyright notice, this list of conditions and the following disclaimer in the documentation and/or other materials provided with the distribution.